divinyl ether biosynthesis II

Organism: Arabidopsis thaliana
Source: AraCyc PMN 17

Identifier: PWY-5409
Pathway class: Divinyl Ether Biosynthesis
Linked pathways: linoleate -> linoleate biosynthesis I (plants)
References: PMID 8690066

Summary:
The divinyl ethers colneleate and colnelenate are known plant defense compounds, reported from a few solanaceae species including tomato, potato and tobacco. They are produced by the concerted activities of 9-lipoxygenase (9-LOX) and 9-divinyl ether synthase (9-DES) from linoleate and α-linolenate (see divinyl ether biosynthesis I). In addition to these two well known divinyl ethers, divinyl ethers that are produced by linoleate 13S-lipoxygenase and 9/13-divinyl ether synthase, such as etheroleate, have been reported from garlic [PMID 8690066].

Reaction steps:
1. linoleate + dioxygen => (13S)-HPODE (EC 1.13.11.12; LIPOXYGENASE-RXN)
   enzyme: lonoleate 13S-lipoxygenase, encoded by LOX4 (AT1G72520); evidence: PMID 18949503, 17369372, 7567995. Note: The Arabidopsis genome has six predicted lipoxygenases. In vitro enzyme assay indicated that AtLOX-1 and AtLOX-5 are 9S-lipoxygenases which oxygenated both linoleate and linolenate with similar activities, whereas AtLOX-2, AtLOX-3, AtLOX-4 and AtLOX-6 are 13S-lipoxygenases with preferred activities towards linolenate [PMID 18949503]. Gene expression analysis suggested a role in lateral root development for AtLOX-1 and ATLOX-5 [PMID 17369372]. The absence of wound-induced jasmonic acid accumulation in LOX2 antisense plants indicated LOX2 is required for jasmonic acid synthesis [PMID 7567995].
   enzyme: linoleate 13S-lipoxygenase, encoded by LOX2 (AT3G45140), LOX6 (AT1G67560); located in chloroplast; evidence: PMID 18949503, 17369372, 7567995. Note: The Arabidopsis genome has six predicted lipoxygenases. In vitro enzyme assay indicated that AtLOX-1 and AtLOX-5 are 9S-lipoxygenases which oxygenated both linoleate and linolenate with similar activities, whereas AtLOX-2, AtLOX-3, AtLOX-4 and AtLOX-6 are 13S-lipoxygenases with preferred activities towards linolenate [PMID 18949503]. Gene expression analysis suggested a role in lateral root development for AtLOX-1 and ATLOX-5 [PMID 17369372]. The absence of wound-induced jasmonic acid accumulation in LOX2 antisense plants indicated LOX2 is required for jasmonic acid synthesis [PMID 7567995].
   enzyme: linoleate 13S-lipoxygenase, encoded by LOX3 (AT1G17420); evidence: PMID 18949503, 17369372, 7567995. Note: The Arabidopsis genome has six predicted lipoxygenases. In vitro enzyme assay indicated that AtLOX-1 and AtLOX-5 are 9S-lipoxygenases which oxygenated both linoleate and linolenate with similar activities, whereas AtLOX-2, AtLOX-3, AtLOX-4 and AtLOX-6 are 13S-lipoxygenases with preferred activities towards linolenate [PMID 18949503]. Gene expression analysis suggested a role in lateral root development for AtLOX-1 and ATLOX-5 [PMID 17369372]. The absence of wound-induced jasmonic acid accumulation in LOX2 antisense plants indicated LOX2 is required for jasmonic acid synthesis [PMID 7567995].
2. (13S)-HPODE => etheroleate + H2O (EC 4.2.1.183; RXN-8504)
   no enzyme is linked to this step in the database

Genes (4): LOX4, LOX2, LOX6, LOX3
